Organism: Arabidopsis thaliana
Source: PlantGSEA

Genes (108):
- UGT71B5 (UDP-glucosyl transferase 71B5)
- UGT84B1 (UDP-glucosyl transferase 84B1)
- UGT71D1 (UDP-glucosyl transferase 71D1)
- AT3G55700 (UDP-Glycosyltransferase superfamily protein)
- UGT76E11 (UDP-glucosyl transferase 76E11)
- UGT74F2 (UDP-glucosyltransferase 74F2)
- AT5G05900 (UDP-Glycosyltransferase superfamily protein)
- AT5G49690 (UDP-Glycosyltransferase superfamily protein)
- UGT71C4 (UDP-glucosyl transferase 71C4)
- AT2G18570 (UDP-Glycosyltransferase superfamily protein)
- UGT71B1 (UDP-glucosyl transferase 71B1)
- UGT85A3 (UDP-glucosyl transferase 85A3)
- UGT76C1 (UDP-glucosyl transferase 76C1)
- AT4G27570 (UDP-Glycosyltransferase superfamily protein)
- AT3G46700 (UDP-Glycosyltransferase superfamily protein)
- AT1G01390 (UDP-Glycosyltransferase superfamily protein)
- UGT76E12 (UDP-glucosyl transferase 76E12)
- UGT72E2 (UDP-Glycosyltransferase superfamily protein)
- UGT71B6 (UDP-glucosyl transferase 71B6)
- ZIP2 (ZRT/IRT-like protein 2)
- AT1G64910 (UDP-Glycosyltransferase superfamily protein)
- AT2G36770 (UDP-Glycosyltransferase superfamily protein)
- AT4G14100 (transferases, transferring glycosyl groups)
- AT2G28080 (UDP-Glycosyltransferase superfamily protein)
- AT1G50580 (UDP-Glycosyltransferase superfamily protein)
- AT3G46690 (UDP-Glycosyltransferase superfamily protein)
- AT4G27560 (UDP-Glycosyltransferase superfamily protein)
- AT3G02100 (UDP-Glycosyltransferase superfamily protein)
- UGT80B1 (UDP-Glycosyltransferase superfamily protein)
- AT5G54010 (UDP-Glycosyltransferase superfamily protein)
- AT3G21770 (Peroxidase superfamily protein)
- UGT73C7 (UDP-glucosyl transferase 73C7)
- AT5G59530 (2-oxoglutarate (2OG) and Fe(II)-dependent oxygenase superfamily protein)
- AT1G10400 (UDP-Glycosyltransferase superfamily protein)
- AT2G18560 (UDP-Glycosyltransferase superfamily protein)
- AT1G51210 (UDP-Glycosyltransferase superfamily protein)
- HYR1 (UDP-Glycosyltransferase superfamily protein)
- UGT76D1 (UDP-glucosyl transferase 76D1)
- UGT71C2 (UDP-glucosyl transferase 71C2)
- UGT71C1 (UDP-glucosyl transferase 71C1)
- UGT84A2 (UDP-Glycosyltransferase superfamily protein)
- AT5G12890 (UDP-Glycosyltransferase superfamily protein)
- AT3G46720 (UDP-Glycosyltransferase superfamily protein)
- UGT87A2 (UDP-Glycosyltransferase superfamily protein)
- AT5G05890 (UDP-Glycosyltransferase superfamily protein)
- AT3G46650 (UDP-Glycosyltransferase superfamily protein)
- UGT73B4 (UDP-glycosyltransferase 73B4)
- UF3GT (UDP-glucose:flavonoid 3-o-glucosyltransferase)
- AT2G31790 (UDP-Glycosyltransferase superfamily protein)
- AT5G05880 (UDP-Glycosyltransferase superfamily protein)
- UGT73C2 (UDP-glucosyl transferase 73C2)
- UGT74F1 (UDP-glycosyltransferase 74 F1)
- UGT72E1 (UDP-glucosyl transferase 72E1)
- AT3G46680 (UDP-Glycosyltransferase superfamily protein)
- AT5G17040 (UDP-Glycosyltransferase superfamily protein)
- AT3G55710 (UDP-Glycosyltransferase superfamily protein)
- AT5G53990 (UDP-Glycosyltransferase superfamily protein)
- UGT73C6 (UDP-glucosyl transferase 73C6)
- DOGT1 (don-glucosyltransferase 1)
- UGT85A2 (UDP-glucosyl transferase 85A2)
- UGT71C5 (UDP-glucosyl transferase 71C5)
- UGT84A1 (UDP-Glycosyltransferase superfamily protein)
- UGT85A1 (UDP-Glycosyltransferase superfamily protein)
- UGT78D2 (UDP-glucosyl transferase 78D2)
- AT2G22930 (UDP-Glycosyltransferase superfamily protein)
- AT4G09500 (UDP-Glycosyltransferase superfamily protein)
- AT4G36770 (UDP-Glycosyltransferase superfamily protein)
- AT2G22590 (UDP-Glycosyltransferase superfamily protein)
- UGT74E2 (Uridine diphosphate glycosyltransferase 74E2)
- UGT74D1 (UDP-glucosyl transferase 74D1)
- AT4G15270 (glucosyltransferase-like protein)
- UGT75B2 (UDP-glucosyl transferase 75B2)
- IAGLU (indole-3-acetate beta-D-glucosyltransferase)
- AT2G30150 (UDP-Glycosyltransferase superfamily protein)
- UGT72E3 (UDP-Glycosyltransferase superfamily protein)
- AT1G64920 (UDP-Glycosyltransferase superfamily protein)
- AT2G16890 (UDP-Glycosyltransferase superfamily protein)
- UGT84A4 (UDP-Glycosyltransferase superfamily protein)
- AT2G36970 (UDP-Glycosyltransferase superfamily protein)
- UGT84A3 (UDP-Glycosyltransferase superfamily protein)
- UGT75B1 (UDP-glucosyltransferase 75B1)
- UGT71C3 (UDP-glucosyl transferase 71C3)
- UGT74B1 (UDP-glucosyl transferase 74B1)
- UGT73B5 (UDP-glucosyl transferase 73B5)
- UGT78D3 (UDP-glucosyl transferase 78D3)
- SGT (UDP-Glycosyltransferase superfamily protein)
- AT5G03490 (UDP-Glycosyltransferase superfamily protein)
- UGT73C1 (UDP-glucosyl transferase 73C1)
- UGT85A5 (UDP-glucosyl transferase 85A5)
- AT5G38010 (UDP-Glycosyltransferase superfamily protein)
- AT1G06000 (UDP-Glycosyltransferase superfamily protein)
- AT4G15260 (UDP-Glycosyltransferase superfamily protein)
- UGT78D1 (UDP-glucosyl transferase 78D1)
- UGT89B1 (UDP-glucosyl transferase 89B1)
- UGT76C2 (UDP-glucosyl transferase 76C2)
- UGT85A7 (UDP-glucosyl transferase 85A7)
- AT1G78280 (transferases, transferring glycosyl groups)
- UGT88A1 (UDP-glucosyl transferase 88A1)
- AT2G29710 (UDP-Glycosyltransferase superfamily protein)
- AT5G14860 (UDP-Glycosyltransferase superfamily protein)
- AT5G65550 (UDP-Glycosyltransferase superfamily protein)
- UGT72B3 (UDP-glucosyl transferase 72B3)
- AT1G05670 (Pentatricopeptide repeat (PPR-like) superfamily protein)
- AT3G22250 (UDP-Glycosyltransferase superfamily protein)
- AT2G23210 (UDP-Glycosyltransferase superfamily protein)
- UGT84B2 (UDP-glucosyl transferase 84B2)
- AT2G36780 (UDP-Glycosyltransferase superfamily protein)
- GT72B1 (UDP-Glycosyltransferase superfamily protein)

Set: GLYCOSYLTRANSFERASE_GENE_FAMILIES_GLYCOSYLTRANSFERASE-_FAMILY_1
Glycosyltransferase Gene Families ,Glycosyltransferase- Family 1
Collection: TAIR Gene Family
